oxidized GTP and dGTP detoxification
Source: HumanCyc, through Pathway Commons. Organism: Homo sapiens.
These relations were computed from reaction records, so a cited paper may support only one of the underlying steps.

Network:
8-oxo-dGTP(4-) is consumed under control of NUDT1 [PMID 7782328, 8226881, 10536140, 11756418, 12767940, 12857738 and 2 more].
8-oxo-GTP(4-) is used to produce 8-oxo-GMP(2-).
hydroxyl is used to produce 8-oxo-GTP(4-), 8-oxo-dGTP(4-).
dGTP(4-) is used to produce 8-oxo-dGTP(4-).
8-oxo-dGTP(4-) is used to produce 8-oxo-dGMP(2-) [PMID 7782328, 8226881, 10536140, 12767940, 12857738, 15133035 and 1 more].
NUDT1 controls production of 8-oxo-dGMP(2-) [PMID 7782328, 8226881, 10536140, 11756418, 12767940, 12857738 and 2 more].
hydroxyl reacts with dGTP(4-).

Genes (1): NUDT1
Small molecules (6): 8-oxo-GMP(2-); 8-oxo-GTP(4-); 8-oxo-dGMP(2-); 8-oxo-dGTP(4-); dGTP(4-); hydroxyl